Possible Homo sapiens genes, matched automatically to the figure's text: GH1, BMP2, TNFSF4, EGF, TNFSF11, TNF, NGF, LTA, TNFSF13B, CD40, TNFRSF17, TIRAP, TDP2, LCK, MYD88, FADD, TRAF6, TRAF5, TRAF2, TRAF3, ZAP70, TNFAIP3, PLCG2, UBE2N, UBE2V1, TAB2, TAB3, CARD11, MAP3K8, CASP8, TAB1, CHUK, BTRC, RELA, TBK1, HDAC2, HDAC1

Caption: Effect of Ad14 miRNAs on the NF-κB signaling pathway. IPA was used to predict the effects of Ad14 miRNAs on proteins involved in activating NF-κB-dependent transcription. Lines ending with an arrowhead show the direction of activation, while lines ending with a dash show the direction of inhibition. Solid blue lines indicate validated repressive effects of miRNA–target interactions, while dashed blue lines are for predicted repressive effects of miRNA–target interactions. Red crescents are miRNAs, and the remaining shapes are proteins in the NF-κB pathway. Dark blue shapes are direct targets of the Ad14 miRNAs, while light blue shapes are predicted to have decreased activation based on repression of an upstream activator
Paper: Differential Expression of Host miRNAs During Ad14 and Ad14p1 Infection. Eric R. McIndoo, et al. Viruses. 2025 Jun;17(6). PMC12197781, F6
Pathway figure: Effect of Ad14 miRNAs on the NFKB signaling pathway
